A lipid-related gene of Caenorhabditis elegans (LIPID MAPS Proteome Database).

Catalytic Activity: ATP + 1,2-diacyl-sn-glycerol = ADP + 1,2- diacyl-sn-glycerol 3-phosphate.
Similarity: Belongs to the eukaryotic diacylglycerol kinase family.
Similarity: Contains 1 DAGKc domain.
Similarity: Contains 2 Ras-associating domains.
Similarity: Contains 3 phorbol-ester/DAG-type zinc fingers.
GO function: ATP binding (IEA); diacylglycerol kinase activity (IDA); NAD+ kinase activity (IEA); Rho GTPase binding (IPI); zinc ion binding (IEA)
GO process: dopamine receptor signaling pathway (IMP); intracellular signal transduction (IEA); lipid phosphorylation (IDA); negative regulation of locomotion (IMP); protein kinase C-activating G-protein coupled receptor signaling pathway (IEA); regulation of locomotion (IMP); regulation of oviposition (IMP); response to food (IMP); serotonin receptor signaling pathway (IMP); synaptic transmission, cholinergic (IMP)
GO component: axon (IDA); cell body (IDA); cytosol (IDA); perinuclear region of cytoplasm (IDA)
Domains: ATP-NAD kinase-like domain; Diacylglycerol kinase, accessory domain; Diacylglycerol kinase, catalytic domain; Diacylglycerol/phorbol-ester binding; Protein kinase C-like, phorbol ester/diacylglycerol-binding domain; Ras-association; Ubiquitin-related domain; Zinc finger, PHD-type

The entry described above is dgk-1, Protein DGK-1 (Caenorhabditis elegans).